Pathway: Siderophore biosynthesis
Organism: Staphylococcus aureus (strain MRSA252)

Class: Siderophore biosynthesis

Member: N-(2-amino-2-carboxyethyl)-L-glutamate synthase, gene sbnA (SAR0119), UniProt Q6GKI9, EC 2.5.1.140
  O-phospho-L-serine + L-glutamate = N-[(2S)-2-amino-2-carboxyethyl]-L-glutamate + phosphate + H(+) [RHEA:52384]
  Cofactors: pyridoxal 5'-phosphate
  Function: Catalyzes the synthesis of N-((2S)-2-amino-2-carboxyethyl)-L-glutamate (ACEGA) from O-phospho-L-serine and L-glutamate. Involved in the biosynthesis of L-2,3-diaminopropionic acid (L-Dap), a precursor of staphyloferrin B and antibiotics.
  Evidence for the pathway: by similarity
